Thermodynamics of the reactions of guanylate kinase (EC 2.7.4.8), NIST TECRDB

ATP(aq) + GMP(aq) = ADP(aq) + GDP(aq)
  Li Y.; Zhang Y.; Yan H.; J. Biol. Chem.; 271 28038 (1996). Method: NMR and radioactivity. Buffer: Tris + HCl.
  - K' 1.5, T 298.15 K, pH 7.5, pMg 2.25, rating A
  - K' 3.1, T 298.15 K, pH 7.5, pMg 1.89, rating A
  - K' 5.2, T 298.15 K, pH 7.5, pMg 1.7, rating A
  - K' 5.3, T 298.15 K, pH 7.5, pMg 1.35, rating A
  - K' 2.1, T 298.15 K, pH 7.7, pMg 2.3, rating A
ATP(aq) + GMP(aq) = ADP(aq) + GDP(aq)
  Shimono H.; Sugino Y.; Eur. J. Biochem.; 19 256 (1971). Method: spectrophotometry. Buffer: Tris (0.04 mol dm-3).
  - K' 0.24, T 310.15 K, pH 7.5, rating C
ATP(aq) + dGMP(aq) = ADP(aq) + dGDP(aq)
  Shimono H.; Sugino Y.; Eur. J. Biochem.; 19 256 (1971). Method: spectrophotometry. Buffer: Tris (0.04 mol dm-3).
  - K' 0.28, T 310.15 K, pH 7.5, rating C